Olfr918 (MGI:MGI:3030752)
GO-CAM causal activity model. Organism: Mus musculus.

Annotated activities:
- Or8b3b acts causally upstream of or within G protein-coupled receptor signaling pathway [PMID 14611657]
- Or8b3b acts causally upstream of or within sensory perception of smell [PMID 14611657]
- Or8b3b has olfactory receptor activity [PMID 14611657]
Other statements:
- Or8b3b (located in membrane) [PMID 14611657]